Reactions of EC class 3.5.2 outside named pathways (BKMS-react)

1. 2,5-dioxopiperazine + H2O = glycylglycine
   enzyme: 2,5-dioxopiperazine hydrolase (EC 3.5.2.13)
   note: natural substrates
   ids: KEGG R03810; MetaCyc 25-DIOXOPIPERAZINE-HYDROLASE-RXN; BRENDA BR19258
2. maleimide + H2O = maleamic acid
   enzyme: maleimide hydrolase (EC 3.5.2.16)
   note: natural substrates
   ids: KEGG R05781; MetaCyc 3.5.2.16-RXN; SABIO-RK 5373; BRENDA BR22717
3. L-5-carboxymethylhydantoin + H2O = N-carbamoyl-L-aspartate
   enzyme: carboxymethylhydantoinase (EC 3.5.2.4)
   note: natural substrates
   ids: KEGG R02284; MetaCyc CARBOXYMETHYLHYDANTOINASE-RXN; BRENDA BR22719
4. a beta-lactam + H2O = a substituted beta-amino acid
   enzyme: beta-lactamase (EC 3.5.2.6)
   note: Penicillin Biosynthesis and Metabolism; natural substrates, generic
   ids: KEGG R03743; MetaCyc BETA-LACTAMASE-RXN; BRENDA BR22720
5. (S)-2-aminohexano-6-lactam + H2O = L-lysine
   enzyme: L-lysine-lactamase (EC 3.5.2.11)
   note: natural substrates
   ids: KEGG R00463; MetaCyc L-LYSINE-LACTAMASE-RXN; BRENDA BR26102
6. streptothricin-F + H2O = streptothricin-F acid
   enzyme: streptothricin hydrolase (EC 3.5.2.19)
   note: natural substrates
   ids: MetaCyc RXN-11751; BRENDA BR49330
7. hydantoin + H2O = hydantoic acid
   enzyme: dihydropyrimidinase (EC 3.5.2.2)
   note: natural substrates
   ids: MetaCyc RXN-11217; SABIO-RK 13327; BRENDA BS140732
8. streptothricin-D + H2O = streptothricin-D acid
   enzyme:  (EC 3.5.2); streptothricin hydrolase (EC 3.5.2.19)
   note: The enzyme also catalyses the hydrolysis of streptothricin-D |CITS: [16641084]|.; natural substrates
   ids: MetaCyc RXN-11753; BRENDA BS407391
9. benzylpenicillin + H2O = (2R,4S)-2-[(R)-carboxy(2-phenylacetamido)methyl]-5,5-dimethyl-1,3-thiazolidine-4-carboxylic acid
   enzyme: beta-lactamase (EC 3.5.2.6)
   note: natural substrates
   ids: KEGG R04318; BRENDA BS140793
10. allantoin + H2O = allantoate
   enzyme: allantoinase (EC 3.5.2.5)
   note: natural substrates
   ids: SABIO-RK 218; BRENDA BS165245
11. 6-methyldihydrouracil + H2O = 3-ureidobutanoic acid
   enzyme: maleimide hydrolase (EC 3.5.2.16); dihydropyrimidinase (EC 3.5.2.2)
   note: natural substrates
   ids: SABIO-RK 13324; BRENDA BS369879
12. 5-Methylbarbiturate + 2 H2O <=> Methylmalonate + Urea
   enzyme: barbiturase (EC 3.5.2.1)
   note: natural substrates
   ids: KEGG R03870
13. 5-Methylbarbiturate + H2O <=> 3-Oxo-3-ureidoisobutyrate
   enzyme: barbiturase (EC 3.5.2.1)
   note: natural substrates
   ids: 
14. (S)-azetidine-2-carboxylate + H2O = 2-hydroxy-4-aminobutanoate
   enzyme:  (EC 3.5.2)
   note: natural substrates
   ids: MetaCyc RXN-19327
15. ampicillin + H2O = (4S)-2-[(S)-[(2R)-2-amino-2-phenylacetamido](carboxylato)methyl]-5,5-dimethyl-1,3-thiazolidine-4-carboxylate + H+
   enzyme: beta-lactamase (EC 3.5.2.6)
   note: natural substrates
   ids: MetaCyc RXN-20894
16. D-phenylhydantoin + H2O = N-carbamoyl-D-phenylglycine + H+
   enzyme:  (EC 3.5.2)
   note: natural substrates
   ids: MetaCyc RXN0-275
17. cefotiam + H2O = (2R)-2-[(R)-[2-(2-amino-1,3-thiazol-4-yl)acetamido](carboxy)methyl]-5-[({1-[2-(dimethylamino)ethyl]-1H-tetrazol-5-yl}sulfanyl)methyl]-3,6-dihydro-2H-1,3-thiazine-4-carboxylic acid
   enzyme: beta-lactamase (EC 3.5.2.6)
   note: natural substrates
   ids: BRENDA BS140815
18. cefazolin + H2O = (2R)-2-[(R)-carboxy[(1H-tetrazol-1-ylacetyl)amino]methyl]-5-[[(5-methyl-1,3,4-thiadiazol-2-yl)sulfanyl]methyl]-3,6-dihydro-2H-1,3-thiazine-4-carboxylic acid
   enzyme: beta-lactamase (EC 3.5.2.6)
   note: natural substrates
   ids: BRENDA BS140813
19. biapenem + H2O = (4R,5S)-5-[(1S,2R)-1-carboxy-2-hydroxypropyl]-3-[(6,7-dihydro-5H-pyrazolo[1,2-a][1,2,4]triazol-4-ium-6-yl)sulfanyl]-4-methyl-4,5-dihydro-1H-pyrrole-2-carboxylate
   enzyme: beta-lactamase (EC 3.5.2.6)
   note: natural substrates
   ids: BRENDA BS140795
20. a (+)-gamma-lactam + H2O = a substituted gamma-amino acid
   enzyme: (+)-gamma-lactamase (EC 3.5.2.B2); (-)-gamma-lactamase (EC 3.5.2.B3)
   note: natural substrates
   ids: BRENDA BR51689
21. (1R,4S)-2-azabicyclo[2.2.1]hept-5-en-3-one + H2O = (1S,4R)-4-aminocyclopent-2-ene-1-carbaldehyde
   enzyme: (-)-gamma-lactamase (EC 3.5.2.B3)
   note: natural substrates
   ids: BRENDA BS434493
22. amoxicillin + H2O = (2R,4S)-2-[(R)-[[(2R)-2-amino-2-(4-hydroxyphenyl)acetyl]amino](carboxy)methyl]-5,5-dimethyl-1,3-thiazolidine-4-carboxylic acid
   enzyme: beta-lactamase (EC 3.5.2.6)
   note: natural substrates
   ids: BRENDA BS140790
23. carbenicillin + H2O = (2R,4S)-2-((R)-carboxy[2-carboxy(phenyl)acetamido]methyl)-5,5-dimethyl-1,3-thiazolidine-4-carboxylic acid
   enzyme: beta-lactamase (EC 3.5.2.6)
   note: natural substrates
   ids: BRENDA BS454362
24. cyanuric acid + H2O = biuret + CO2
   enzyme: cyanuric acid amidohydrolase (EC 3.5.2.15)
   note: natural substrates
   ids: BRENDA BS165242
25. isobutylhydantoin + H2O = N-carbamoyl-D-alpha-isoleucine
   enzyme: dihydropyrimidinase (EC 3.5.2.2)
   note: natural substrates
   ids: BRENDA BS454402
26. imipenem + H2O = (5R)-5-[(1S,2R)-1-carboxy-2-hydroxypropyl]-3-({2-[(iminomethyl)amino]ethyl}sulfanyl)-4,5-dihydro-1H-pyrrole-2-carboxylic acid
   enzyme: beta-lactamase (EC 3.5.2.6)
   note: natural substrates
   ids: BRENDA BS140827
27. cefotaxime + H2O = (2R)-5-[(acetyloxy)methyl]-2-[(R)-[[(2E)-2-(2-amino-1,3-thiazol-4-yl)-2-(methoxyimino)acetyl]amino](carboxy)methyl]-3,6-dihydro-2H-1,3-thiazine-4-carboxylic acid
   enzyme: beta-lactamase (EC 3.5.2.6)
   note: natural substrates
   ids: BRENDA BS140809
28. cephaloridine + H2O = (2R)-2-[(R)-carboxy[(thiophen-2-ylacetyl)amino]methyl]-5-(pyridinium-1-ylmethyl)-3,6-dihydro-2H-1,3-thiazine-4-carboxylate
   enzyme: beta-lactamase (EC 3.5.2.6)
   note: natural substrates
   ids: BRENDA BS116030
29. ampicilin + H2O = (2R,4S)-2-[(R)-[[(2R)-2-amino-2-phenylacetyl]amino](carboxy)methyl]-5,5-dimethyl-1,3-thiazolidine-4-carboxylic acid
   enzyme: beta-lactamase (EC 3.5.2.6)
   note: natural substrates
   ids: BRENDA BS454332
30. cephalothin + H2O = (2R)-5-[(acetyloxy)methyl]-2-[(R)-carboxy[(thiophen-2-ylacetyl)amino]methyl]-3,6-dihydro-2H-1,3-thiazine-4-carboxylic acid
   enzyme: beta-lactamase (EC 3.5.2.6)
   note: natural substrates
   ids: BRENDA BS116029
31. cefoperazone + H2O = (2R)-2-[(R)-carboxy{[(2S)-2-[(4-ethyl-2,3-dioxopiperazine-1-carbonyl)amino]-2-(4-hydroxyphenyl)acetyl]amino}methyl]-5-{[(1-methyl-1H-tetrazol-5-yl)sulfanyl]methyl}-3,6-dihydro-2H-1,3-thiazine-4-carboxylic acid
   enzyme: beta-lactamase (EC 3.5.2.6)
   note: natural substrates
   ids: BRENDA BS140811
32. 5,6-dihydropyrimidine + H2O = beta-ureido acid
   enzyme: dihydropyrimidinase (EC 3.5.2.2)
   note: natural substrates, generic
   ids: BRENDA BS369881
33. meropenem + H2O = (4R,5S)-5-[(1S,2R)-1-carboxy-2-hydroxypropyl]-3-{[(3S,5S)-5-(dimethylcarbamoyl)pyrrolidin-3-yl]sulfanyl}-4-methyl-4,5-dihydro-1H-pyrrole-2-carboxylic acid
   enzyme: beta-lactamase (EC 3.5.2.6)
   note: natural substrates
   ids: BRENDA BS140830
34. cefepime + H2O = (2R)-2-[(R)-[[(2Z)-2-(2-amino-1,3-thiazol-4-yl)-2-(methoxyimino)acetyl]amino](carboxy)methyl]-5-[(1-methylpyrrolidinium-1-yl)methyl]-3,6-dihydro-2H-1,3-thiazine-4-carboxylate
   enzyme: beta-lactamase (EC 3.5.2.6)
   note: natural substrates
   ids: BRENDA BS140816
35. cephalexin + H2O = (2R)-2-[(R)-[[(2R)-2-amino-2-phenylacetyl]amino](carboxy)methyl]-5-methyl-3,6-dihydro-2H-1,3-thiazine-4-carboxylic acid
   enzyme: beta-lactamase (EC 3.5.2.6)
   note: natural substrates
   ids: BRENDA BS64525
36. (1S,4R)-2-azabicyclo[2.2.1]hept-5-en-3-one + H2O = (1R,4S)-4-aminocyclopent-2-ene-1-carbaldehyde
   enzyme: (+)-gamma-lactamase (EC 3.5.2.B2); (-)-gamma-lactamase (EC 3.5.2.B3)
   note: natural substrates
   ids: BRENDA BS434494
37. carbapenem + H2O = [(2R)-2,3-dihydro-1H-pyrrol-2-yl]acetic acid
   enzyme: beta-lactamase (EC 3.5.2.6)
   note: natural substrates, generic
   ids: BRENDA BS396658